Organism: Sinorhizobium fredii (strain NBRC 101917 / NGR234)

Sub-pathway: chorismate from D-erythrose 4-phosphate and phosphoenolpyruvate
Step 4 of 7: Shikimate dehydrogenase (NADP(+)), gene aroE (NGR_c33520), UniProt C3MB73, EC 1.1.1.25
  shikimate + NADP(+) = 3-dehydroshikimate + NADPH + H(+) [RHEA:17737]
  Function: Involved in the biosynthesis of the chorismate, which leads to the biosynthesis of aromatic amino acids. Catalyzes the reversible NADPH linked reduction of 3-dehydroshikimate (DHSA) to yield shikimate (SA).
  Evidence for the pathway: by sequence model
Step 6 of 7: 3-phosphoshikimate 1-carboxyvinyltransferase, gene aroA (NGR_c35830), UniProt C3MC80, EC 2.5.1.19
  3-phosphoshikimate + phosphoenolpyruvate => 5-O-(1-carboxyvinyl)-3-phosphoshikimate + phosphate [RHEA:21256]
  Location: Cytoplasm
  Function: Catalyzes the transfer of the enolpyruvyl moiety of phosphoenolpyruvate (PEP) to the 5-hydroxyl of shikimate-3-phosphate (S3P) to produce enolpyruvyl shikimate-3-phosphate and inorganic phosphate.
  Evidence for the pathway: by sequence model
Step 7 of 7: Chorismate synthase, gene aroC (NGR_c05200), UniProt C3MHI8, EC 4.2.3.5
  5-O-(1-carboxyvinyl)-3-phosphoshikimate = chorismate + phosphate [RHEA:21020]
  Cofactors: FMNH2
  Function: Catalyzes the anti-1,4-elimination of the C-3 phosphate and the C-6 proR hydrogen from 5-enolpyruvylshikimate-3-phosphate (EPSP) to yield chorismate, which is the branch point compound that serves as the starting substrate for the three terminal pathways of aromatic amino acid biosynthesis. This reaction introduces a second double bond into the aromatic ring system.
  Evidence for the pathway: by sequence model

Pathway: chorismate biosynthesis (metabolic intermediate biosynthesis) in Sinorhizobium fredii (strain NBRC 101917 / NGR234).
